One subsystem of papla-GEM, a genome-scale metabolic model of Papiliotrema laurentii: 73 reactions and 8 genes.

1. IPS phospholipase C, EC 3.1.4.-
   H2O + mannosylinositol phosphorylceramide A (C24) => ceramide-1 (C24) + mannose-1D-myo-inositol 1-phosphate  (endoplasmic reticulum)
   Genes: PAPLA_00489

2. ceramide-1 hydroxylase (24C), EC 1.-.-.-
   ceramide-1 (C24) + H+ + NADPH + oxygen => ceramide-2 (C24) + H2O + NADP(+)  (endoplasmic reticulum)
   Genes: PAPLA_03797
   Rhea 33679; MetaNetX MNXR126673

3. IPS phospholipase C, EC 3.1.4.-
   H2O + mannosylinositol phosphorylceramide A (C26) => ceramide-1 (C26) + mannose-1D-myo-inositol 1-phosphate  (endoplasmic reticulum)
   Genes: PAPLA_00489

4. ceramide-1 hydroxylase (26C), EC 1.-.-.-
   ceramide-1 (C26) + H+ + NADPH + oxygen => ceramide-2 (C26) + H2O + NADP(+)  (endoplasmic reticulum)
   Genes: PAPLA_03797
   Rhea 33599; MetaNetX MNXR126661

5. IPS phospholipase C, EC 3.1.4.-
   H2O + mannosylinositol phosphorylceramide B' (C24) => ceramide-2' (C24) + mannose-1D-myo-inositol 1-phosphate  (endoplasmic reticulum)
   Genes: PAPLA_00489

6. IPS phospholipase C, EC 3.1.4.-
   H2O + mannosylinositol phosphorylceramide B' (C26) => ceramide-2' (C26) + mannose-1D-myo-inositol 1-phosphate  (endoplasmic reticulum)
   Genes: PAPLA_00489

7. IPS phospholipase C, EC 3.1.4.-
   H2O + mannosylinositol phosphorylceramide B (C24) => ceramide-2 (C24) + mannose-1D-myo-inositol 1-phosphate  (endoplasmic reticulum)
   Genes: PAPLA_00489

8. IPS phospholipase C, EC 3.1.4.-
   H2O + mannosylinositol phosphorylceramide B (C26) => ceramide-2 (C26) + mannose-1D-myo-inositol 1-phosphate  (endoplasmic reticulum)
   Genes: PAPLA_00489

9. IPS phospholipase C, EC 3.1.4.-
   H2O + mannosylinositol phosphorylceramide C (C24) => ceramide-3 (C24) + mannose-1D-myo-inositol 1-phosphate  (endoplasmic reticulum)
   Genes: PAPLA_00489

10. IPS phospholipase C, EC 3.1.4.-
   H2O + mannosylinositol phosphorylceramide C (C26) => ceramide-3 (C26) + mannose-1D-myo-inositol 1-phosphate  (endoplasmic reticulum)
   Genes: PAPLA_00489

11. IPS phospholipase C, EC 3.1.4.-
   H2O + mannosylinositol phosphorylceramide D (C24) => ceramide-4 (C24) + mannose-1D-myo-inositol 1-phosphate  (endoplasmic reticulum)
   Genes: PAPLA_00489

12. IPS phospholipase C, EC 3.1.4.-
   H2O + mannosylinositol phosphorylceramide D (C26) => ceramide-4 (C26) + mannose-1D-myo-inositol 1-phosphate  (endoplasmic reticulum)
   Genes: PAPLA_00489

13. IPS phospholipase C, EC 3.1.4.-
   H2O + inositol phosphomannosylinositol phosphoceramide A (C24) => ceramide-1 (C24) + mannose-(1D-myo-inositol 1-phosphate)2  (endoplasmic reticulum)
   Genes: PAPLA_00489

14. IPS phospholipase C, EC 3.1.4.-
   H2O + inositol phosphomannosylinositol phosphoceramide A (C26) => ceramide-1 (C26) + mannose-(1D-myo-inositol 1-phosphate)2  (endoplasmic reticulum)
   Genes: PAPLA_00489

15. IPS phospholipase C, EC 3.1.4.-
   H2O + inositol phosphomannosylinositol phosphoceramide B' (C24) => ceramide-2' (C24) + mannose-(1D-myo-inositol 1-phosphate)2  (endoplasmic reticulum)
   Genes: PAPLA_00489

16. IPS phospholipase C, EC 3.1.4.-
   H2O + inositol phosphomannosylinositol phosphoceramide B' (C26) => ceramide-2' (C26) + mannose-(1D-myo-inositol 1-phosphate)2  (endoplasmic reticulum)
   Genes: PAPLA_00489

17. IPS phospholipase C, EC 3.1.4.-
   H2O + inositol phosphomannosylinositol phosphoceramide B (C24) => ceramide-2 (C24) + mannose-(1D-myo-inositol 1-phosphate)2  (endoplasmic reticulum)
   Genes: PAPLA_00489

18. IPS phospholipase C, EC 3.1.4.-
   H2O + inositol phosphomannosylinositol phosphoceramide B (C26) => ceramide-2 (C26) + mannose-(1D-myo-inositol 1-phosphate)2  (endoplasmic reticulum)
   Genes: PAPLA_00489

19. IPS phospholipase C, EC 3.1.4.-
   H2O + inositol phosphomannosylinositol phosphoceramide C (C24) => ceramide-3 (C24) + mannose-(1D-myo-inositol 1-phosphate)2  (endoplasmic reticulum)
   Genes: PAPLA_00489

20. IPS phospholipase C, EC 3.1.4.-
   H2O + inositol phosphomannosylinositol phosphoceramide C (C26) => ceramide-3 (C26) + mannose-(1D-myo-inositol 1-phosphate)2  (endoplasmic reticulum)
   Genes: PAPLA_00489

21. IPS phospholipase C, EC 3.1.4.-
   H2O + inositol phosphomannosylinositol phosphoceramide D (C24) => ceramide-4 (C24) + mannose-(1D-myo-inositol 1-phosphate)2  (endoplasmic reticulum)
   Genes: PAPLA_00489

22. IPS phospholipase C, EC 3.1.4.-
   H2O + inositol phosphomannosylinositol phosphoceramide D (C26) => ceramide-4 (C26) + mannose-(1D-myo-inositol 1-phosphate)2  (endoplasmic reticulum)
   Genes: PAPLA_00489

23. IPS phospholipase C, EC 3.1.4.-
   H2O + inositol-P-ceramide A (C24) => 1D-myo-inositol 3-phosphate + ceramide-1 (C24)  (mitochondrion)
   Genes: PAPLA_00489

24. IPS phospholipase C, EC 3.1.4.-
   H2O + inositol-P-ceramide A (C26) => 1D-myo-inositol 3-phosphate + ceramide-1 (C26)  (mitochondrion)
   Genes: PAPLA_00489

25. IPS phospholipase C, EC 3.1.4.-
   H2O + inositol-P-ceramide B' (C24) => 1D-myo-inositol 3-phosphate + ceramide-2' (C24)  (mitochondrion)
   Genes: PAPLA_00489

26. IPS phospholipase C, EC 3.1.4.-
   H2O + inositol-P-ceramide B' (C26) => 1D-myo-inositol 3-phosphate + ceramide-2' (C26)  (mitochondrion)
   Genes: PAPLA_00489

27. IPS phospholipase C, EC 3.1.4.-
   H2O + inositol-P-ceramide B (C24) => 1D-myo-inositol 3-phosphate + ceramide-2 (C24)  (mitochondrion)
   Genes: PAPLA_00489

28. IPS phospholipase C, EC 3.1.4.-
   H2O + inositol-P-ceramide B (C26) => 1D-myo-inositol 3-phosphate + ceramide-2 (C26)  (mitochondrion)
   Genes: PAPLA_00489

29. IPS phospholipase C, EC 3.1.4.-
   H2O + inositol-P-ceramide C (C24) => 1D-myo-inositol 3-phosphate + ceramide-3 (C24)  (mitochondrion)
   Genes: PAPLA_00489

30. IPS phospholipase C, EC 3.1.4.-
   H2O + inositol-P-ceramide C (C26) => 1D-myo-inositol 3-phosphate + ceramide-3 (C26)  (mitochondrion)
   Genes: PAPLA_00489

31. IPS phospholipase C, EC 3.1.4.-
   H2O + inositol-P-ceramide D (C24) => 1D-myo-inositol 3-phosphate + ceramide-4 (C24)  (mitochondrion)
   Genes: PAPLA_00489

32. IPS phospholipase C, EC 3.1.4.-
   H2O + inositol-P-ceramide D (C26) => 1D-myo-inositol 3-phosphate + ceramide-4 (C26)  (mitochondrion)
   Genes: PAPLA_00489

33. IPS phospholipase C, EC 3.1.4.-
   H2O + mannosylinositol phosphorylceramide A (C24) => ceramide-1 (C24) + mannose-1D-myo-inositol 1-phosphate  (mitochondrion)
   Genes: PAPLA_00489

34. IPS phospholipase C, EC 3.1.4.-
   H2O + mannosylinositol phosphorylceramide A (C26) => ceramide-1 (C26) + mannose-1D-myo-inositol 1-phosphate  (mitochondrion)
   Genes: PAPLA_00489

35. IPS phospholipase C, EC 3.1.4.-
   H2O + mannosylinositol phosphorylceramide B' (C24) => ceramide-2' (C24) + mannose-1D-myo-inositol 1-phosphate  (mitochondrion)
   Genes: PAPLA_00489

36. IPS phospholipase C, EC 3.1.4.-
   H2O + mannosylinositol phosphorylceramide B' (C26) => ceramide-2' (C26) + mannose-1D-myo-inositol 1-phosphate  (mitochondrion)
   Genes: PAPLA_00489

37. IPS phospholipase C, EC 3.1.4.-
   H2O + mannosylinositol phosphorylceramide B (C24) => ceramide-2 (C24) + mannose-1D-myo-inositol 1-phosphate  (mitochondrion)
   Genes: PAPLA_00489

38. IPS phospholipase C, EC 3.1.4.-
   H2O + mannosylinositol phosphorylceramide B (C26) => ceramide-2 (C26) + mannose-1D-myo-inositol 1-phosphate  (mitochondrion)
   Genes: PAPLA_00489

39. IPS phospholipase C, EC 3.1.4.-
   H2O + mannosylinositol phosphorylceramide C (C24) => ceramide-3 (C24) + mannose-1D-myo-inositol 1-phosphate  (mitochondrion)
   Genes: PAPLA_00489

40. IPS phospholipase C, EC 3.1.4.-
   H2O + mannosylinositol phosphorylceramide C (C26) => ceramide-3 (C26) + mannose-1D-myo-inositol 1-phosphate  (mitochondrion)
   Genes: PAPLA_00489

41. IPS phospholipase C, EC 3.1.4.-
   H2O + mannosylinositol phosphorylceramide D (C24) => ceramide-4 (C24) + mannose-1D-myo-inositol 1-phosphate  (mitochondrion)
   Genes: PAPLA_00489

42. IPS phospholipase C, EC 3.1.4.-
   H2O + mannosylinositol phosphorylceramide D (C26) => ceramide-4 (C26) + mannose-1D-myo-inositol 1-phosphate  (mitochondrion)
   Genes: PAPLA_00489

43. IPS phospholipase C, EC 3.1.4.-
   H2O + inositol phosphomannosylinositol phosphoceramide A (C24) => ceramide-1 (C24) + mannose-(1D-myo-inositol 1-phosphate)2  (mitochondrion)
   Genes: PAPLA_00489

44. IPS phospholipase C, EC 3.1.4.-
   H2O + inositol phosphomannosylinositol phosphoceramide A (C26) => ceramide-1 (C26) + mannose-(1D-myo-inositol 1-phosphate)2  (mitochondrion)
   Genes: PAPLA_00489

45. IPS phospholipase C, EC 3.1.4.-
   H2O + inositol phosphomannosylinositol phosphoceramide B' (C24) => ceramide-2' (C24) + mannose-(1D-myo-inositol 1-phosphate)2  (mitochondrion)
   Genes: PAPLA_00489

46. IPS phospholipase C, EC 3.1.4.-
   H2O + inositol phosphomannosylinositol phosphoceramide B' (C26) => ceramide-2' (C26) + mannose-(1D-myo-inositol 1-phosphate)2  (mitochondrion)
   Genes: PAPLA_00489

47. IPS phospholipase C, EC 3.1.4.-
   H2O + inositol phosphomannosylinositol phosphoceramide B (C24) => ceramide-2 (C24) + mannose-(1D-myo-inositol 1-phosphate)2  (mitochondrion)
   Genes: PAPLA_00489

48. IPS phospholipase C, EC 3.1.4.-
   H2O + inositol phosphomannosylinositol phosphoceramide B (C26) => ceramide-2 (C26) + mannose-(1D-myo-inositol 1-phosphate)2  (mitochondrion)
   Genes: PAPLA_00489

49. IPS phospholipase C, EC 3.1.4.-
   H2O + inositol phosphomannosylinositol phosphoceramide C (C24) => ceramide-3 (C24) + mannose-(1D-myo-inositol 1-phosphate)2  (mitochondrion)
   Genes: PAPLA_00489

50. IPS phospholipase C, EC 3.1.4.-
   H2O + inositol phosphomannosylinositol phosphoceramide C (C26) => ceramide-3 (C26) + mannose-(1D-myo-inositol 1-phosphate)2  (mitochondrion)
   Genes: PAPLA_00489

51. IPS phospholipase C, EC 3.1.4.-
   H2O + inositol phosphomannosylinositol phosphoceramide D (C24) => ceramide-4 (C24) + mannose-(1D-myo-inositol 1-phosphate)2  (mitochondrion)
   Genes: PAPLA_00489

52. IPS phospholipase C, EC 3.1.4.-
   H2O + inositol phosphomannosylinositol phosphoceramide D (C26) => ceramide-4 (C26) + mannose-(1D-myo-inositol 1-phosphate)2  (mitochondrion)
   Genes: PAPLA_00489

53. IPS phospholipase C, EC 3.1.4.-
   H2O + inositol-P-ceramide A (C24) => 1D-myo-inositol 1-phosphate + ceramide-1 (C24)  (endoplasmic reticulum)
   Genes: PAPLA_00489

54. IPS phospholipase C, EC 3.1.4.-
   H2O + inositol-P-ceramide A (C26) => 1D-myo-inositol 1-phosphate + ceramide-1 (C26)  (endoplasmic reticulum)
   Genes: PAPLA_00489

55. IPS phospholipase C, EC 3.1.4.-
   H2O + inositol-P-ceramide B' (C24) => 1D-myo-inositol 1-phosphate + ceramide-2' (C24)  (endoplasmic reticulum)
   Genes: PAPLA_00489

56. IPS phospholipase C, EC 3.1.4.-
   H2O + inositol-P-ceramide B' (C26) => 1D-myo-inositol 1-phosphate + ceramide-2' (C26)  (endoplasmic reticulum)
   Genes: PAPLA_00489

57. IPS phospholipase C, EC 3.1.4.-
   H2O + inositol-P-ceramide B (C24) => 1D-myo-inositol 1-phosphate + ceramide-2 (C24)  (endoplasmic reticulum)
   Genes: PAPLA_00489

58. IPS phospholipase C, EC 3.1.4.-
   H2O + inositol-P-ceramide B (C26) => 1D-myo-inositol 1-phosphate + ceramide-2 (C26)  (endoplasmic reticulum)
   Genes: PAPLA_00489

59. IPS phospholipase C, EC 3.1.4.-
   H2O + inositol-P-ceramide C (C24) => 1D-myo-inositol 1-phosphate + ceramide-3 (C24)  (endoplasmic reticulum)
   Genes: PAPLA_00489

60. IPS phospholipase C, EC 3.1.4.-
   H2O + inositol-P-ceramide C (C26) => 1D-myo-inositol 1-phosphate + ceramide-3 (C26)  (endoplasmic reticulum)
   Genes: PAPLA_00489

61. IPS phospholipase C, EC 3.1.4.-
   H2O + inositol-P-ceramide D (C24) => 1D-myo-inositol 1-phosphate + ceramide-4 (C24)  (endoplasmic reticulum)
   Genes: PAPLA_00489

62. IPS phospholipase C, EC 3.1.4.-
   H2O + inositol-P-ceramide D (C26) => 1D-myo-inositol 1-phosphate + ceramide-4 (C26)  (endoplasmic reticulum)
   Genes: PAPLA_00489

63. Phytosphingosine phosphate lyase, EC 4.1.2.27
   phytosphingosine 1-phosphate => 2-hydroxyhexadecanal + O-phosphoethanolamine  (endoplasmic reticulum)
   Genes: PAPLA_00864
   Rhea 33511; MetaNetX MNXR103262

64. serine palmitotransferase, EC 2.3.1.50
   L-serine + palmitoyl-CoA => 3-ketosphinganine + CO2 + CoA  (endoplasmic reticulum)
   Genes: PAPLA_00672 and PAPLA_05286
   Rhea 14761; KEGG R01281; MetaNetX MNXR104347;MNXR124940

65. 3-dehydrosphinganine reductase, EC 1.1.1.102
   3-ketosphinganine + 2 H+ + NADPH => NADP(+) + sphinganine  (endoplasmic reticulum)
   Genes: PAPLA_02031
   Rhea 22640; KEGG R02978; MetaNetX MNXR94866;MNXR141066

66. ceramide-1 synthase (24C), EC 2.3.1.24
   sphinganine + tetracosanoyl-CoA => ceramide-1 (C24) + CoA + H+  (endoplasmic reticulum)
   Genes: PAPLA_00132
   Rhea 33591; MetaNetX MNXR126659

67. ceramide-1 synthase (26C), EC 2.3.1.24
   hexacosanoyl-CoA + sphinganine => ceramide-1 (C26) + CoA + H+  (endoplasmic reticulum)
   Genes: PAPLA_00132
   Rhea 33351; MetaNetX MNXR126619

68. phytosphingosine synthesis, EC 1.-.-.-
   H+ + NADPH + oxygen + sphinganine => H2O + NADP(+) + phytosphingosine  (endoplasmic reticulum)
   Genes: PAPLA_03797
   Rhea 33519; MetaNetX MNXR103263

69. ceramide-2 synthase (24C), EC 2.3.1.24
   phytosphingosine + tetracosanoyl-CoA => ceramide-2 (C24) + CoA + H+  (endoplasmic reticulum)
   Genes: PAPLA_00132
   Rhea 33595; MetaNetX MNXR126660

70. ceramide-2 synthase (26C), EC 2.3.1.24
   hexacosanoyl-CoA + phytosphingosine => ceramide-2 (C26) + CoA + H+  (endoplasmic reticulum)
   Genes: PAPLA_00132
   Rhea 33339; MetaNetX MNXR126618

71. sphinganine phosphate lyase, EC 4.1.2.27
   sphinganine 1-phosphate => hexadecanal + O-phosphoethanolamine  (endoplasmic reticulum)
   Genes: PAPLA_00864
   Rhea 18593; KEGG R02464; MetaNetX MNXR104365

72. sphingoid base-phosphate phosphatase (phytosphingosine 1-phosphate), EC 3.1.3.-
   H2O + phytosphingosine 1-phosphate => phosphate + phytosphingosine  (endoplasmic reticulum)
   Genes: PAPLA_04799
   Rhea 33067; MetaNetX MNXR104281

73. sphingoid base-phosphate phosphatase (sphinganine 1-phosphatase), EC 3.1.3.-
   H2O + sphinganine 1-phosphate => phosphate + sphinganine  (endoplasmic reticulum)
   Genes: PAPLA_04799
   Rhea 27514; KEGG R06520; MetaNetX MNXR104280

Subsystem: Sphingolipid metabolism